LINC00989 (Homo sapiens): relations recorded in Comparative Toxicogenomics Database

LINC00989 is affected by aflatoxin B1 [PMID 30157460]; bisphenol A [PMID 31601247].